Thiamine metabolism in Sungouiella intermedia
Subsystem of sintGEM, a genome-scale metabolic model of Sungouiella intermedia. It holds 11 reactions and 7 genes.

- FMN + H2O => phosphate + riboflavin in the extracellular. acid phosphatase (secreted) (EC 3.1.3.2), encoded by YDL024C. PMID 13405892.
- AMP + ATP => 2 ADP in the cytoplasm. adenylate kinase (EC 2.7.4.3), encoded by YDL166C or YDR226W.
- 7,8-dihydroneopterin 3'-triphosphate + 3 H2O => 7,8-dihydroneopterin + 2 H+ + 3 phosphate in the cytoplasm. alkaline phosphatase (dihydroneopterin) (EC 3.1.3.1, 3.1.3.54, 3.1.7.6), encoded by YDR481C.
- 5-(2-hydroxyethyl)-4-methylthiazole + ATP => 4-methyl-5-(2-phosphonooxyethyl)thiazole + ADP + H+ in the cytoplasm. hydroxyethylthiazole kinase (EC 2.5.1.3, 2.7.1.50), encoded by YPL214C.
- 4-amino-2-methyl-5-diphosphomethylpyrimidine + 4-methyl-5-(2-phosphonooxyethyl)thiazole + H+ => diphosphate + TMP in the cytoplasm. thiamine-phosphate diphosphorylase (EC 2.5.1.3, 2.7.1.50), encoded by YPL214C.
- 4-amino-5-hydroxymethyl-2-methylpyrimidine + ATP => 4-amino-2-methyl-5-phosphomethylpyrimidine + ADP + H+ in the cytoplasm. hydroxymethylpyrimidine kinase (ATP) (EC 2.7.1.49, 2.7.4.7), encoded by YPR121W.
- 4-amino-2-methyl-5-phosphomethylpyrimidine + ATP => 4-amino-2-methyl-5-diphosphomethylpyrimidine + ADP in the cytoplasm. phosphomethylpyrimidine kinase (EC 2.7.1.49, 2.7.4.7), encoded by YPR121W. PMID 10383756.
- 2 H2O + TDP => H+ + 2 phosphate + thiamine in the extracellular. thiamin diphosphatase (EC 3.1.3.2), encoded by YDL024C.
- H2O + TMP => phosphate + thiamine in the extracellular. thiamin phosphatase (EC 3.1.3.2), encoded by YDL024C.
- ATP + thiamine => AMP + H+ + TDP in the cytoplasm. thiamine diphosphokinase (EC 2.7.6.2), encoded by YOR143C.
- ATP + TDP => ADP + thiamine(1+) triphosphate(4-) in the cytoplasm. thiamine-diphosphate kinase (EC 2.7.6.2), encoded by YOR143C.